schizandrin C
Rattus norvegicus, Comparative Toxicogenomics Database, MeSH C031409

Interactions in context:
- schizandrin C inhibits the reaction [regorafenib results in increased cleavage of PARP1 protein] (PMID 39348200)

Effects on cell and tissue processes:
- schizandrin C inhibits the reaction [regorafenib results in increased positive regulation of apoptotic process], in Myocytes, Cardiac, Cell Line (PMID 39348200)
